Reaction: pheophytin a + H2O = Pheophorbide a + H(+) + phytol
Mass and charge balanced.
Compounds:
- pheophytin a (MNXM1363632; chebi:44898), C55H74N4O5, charge 0, SMILES C=CC1=C(C)/C2=C/C3=N/C(=C4\C5=C(C(=O)[C@@H]4C(=O)OC)C(C)=C(/C=C4\N=C(/C=C/1N2)C(C)=C4CC)N5)[C@@H](CCC(=O)OC/C=C(\C)CCC[C@H](C)CCC[C@H](C)CCCC(C)C)[C@@H]3C
- H2O (WATER; mnx:WATER), H2O, charge 0, SMILES [H]O[H]
- Pheophorbide a (MNXM1364549; seedM:cpd18004), C35H35N4O5, charge -1, SMILES CC=C1C(C)=C2/C=C3\N=C(C4=C(C(=O)OC)C(=O)C5=C4NC(=C5C)/C=C4\N=C(/C=C/1N2)C(C)=C4CC)[C@@H](CCC(=O)[O-])[C@@H]3C
- H(+) (MNXM1; mnx:PROTON), H, charge 1, SMILES [H+]
- phytol (MNXM2712; chebi:17327), C20H40O, charge 0, SMILES C/C(=C\CO)CCC[C@H](C)CCC[C@H](C)CCCC(C)C

The same reaction in each source database:
- ModelSEED: H2O + Pheophytins = H+ + Phytol + Pheophorbide a

Names: RXN-8357.c; RXN-8357.d; chlorophyllase
EC numbers: 3.1.1.14 (chlorophyllase)
Source identifiers: ModelSEED rxn24852, ModelSEED rxn24853
MetaNetX MNXR177197
